RGI2 (SGD:S000001319)
Organism: Saccharomyces cerevisiae S288C
Type: Gene Ontology causal activity model

Annotated activities:
- RGI2 has no recorded molecular function [GO_REF:0000015]
- RGI2 acts in energy reserve metabolic process [PMID 20567505]
Other statements:
- RGI2 (located in cytoplasm) [PMID 14562095]